MNXR165218: reaction in the MetaNetX namespace

Reaction: 4-hydroxy-3-nitrocyclohexa-2,5-dien-1-one (MNXM1132883) + arsenous acid (MNXM739275) + Acceptor (MNXM8975) = a reduced two electron carrier (MNXM36) + O2 (MNXM735438) + roxarsone (III) (MNXM819596)
Not balanced or not checked.
EC numbers: 1.13.11.M19

The same reaction in each source database:
- MetaCyc RXN-21021: roxarsone (III) + dioxygen + H+ + a reduced two electron carrier => arsenous acid + 4-hydroxy-3-nitrocyclohexa-2,5-dien-1-one + an oxidized electron carrier
